# 50S ribosomal protein L16 (rplP, b3313, UniProt P0ADY7)

Organism: Escherichia coli K-12 MG1655
General function: translation
Specific function: This protein binds directly to 23S ribosomal RNA and is located at the A site of the peptidyltransferase center. It contacts the A and P site tRNAs. It has an essential role in subunit assembly, which is not well understood.

## Gene Ontology
Function: cytosolic large ribosomal subunit; rRNA binding; structural constituent of ribosome; translation; tRNA binding